Secondary Metabolites: cysteine biosynthesis from serine (PW000977)

Organism: Escherichia coli K-12 MG1655
Source: ECMDB

Reactions of these enzymes among the pathway's metabolites:
1. 2-Aminomalonate semialdehyde + NADPH + Hydrogen Ion <=> NADP + L-Serine; enzyme: NADP-dependent L-serine/L-allo-threonine dehydrogenase ydfG (ydfG)
2. L-Serine + Acetyl-CoA => Coenzyme A + O-Acetylserine; enzyme: Serine acetyltransferase (cysE)
3. O-Acetylserine + Hydrogen sulfide => Hydrogen Ion + Acetic acid + L-Cysteine; enzyme: Cysteine synthase A (cysK), Cysteine synthase B (cysM)
4. O-Acetylserine => Hydrogen Ion + Acetic acid + L-Cysteine; enzyme: Cysteine synthase B (cysM)
5. DL-O-Phosphoserine + Water => Phosphate + L-Serine; enzyme: Phosphoserine phosphatase (serB)

Proteins:
Cysteine synthase A (cysK, b2414, P0ABK5); Cysteine synthase B (cysM, b2421, P16703); D-3-phosphoglycerate dehydrogenase (serA, b2913, P0A9T0); NADP-dependent L-serine/L-allo-threonine dehydrogenase ydfG (ydfG, b1539, P39831); Phosphoserine aminotransferase (serC, b0907, P23721); Phosphoserine phosphatase (serB, b4388, P0AGB0); Serine acetyltransferase (cysE, b3607, P0A9D4)

Metabolites:
2-Aminomalonate semialdehyde; 3-Phosphoglycerate; Acetic acid; Acetyl-CoA; Coenzyme A; DL-O-Phosphoserine; Hydrogen ion; Hydrogen sulfide; L-Cysteine; L-Glutamate; L-Serine; NAD; NADH; NADP; NADPH; O-Acetylserine; Oxoglutaric acid; Phosphate; Phosphohydroxypyruvic acid; Water